A KEGG ortholog group

[Pathways]
- beta-Lactam resistance (map01501)

[Modules]
- Carbapenem resistance (M00851)

[Functional classification]
- KEGG Orthology (KO) > Brite Hierarchies > Protein families: signaling and cellular processes > Antimicrobial resistance genes
- Enzymes > 3. Hydrolases > 3.5  Acting on carbon-nitrogen bonds, other than peptide bonds > 3.5.2  In cyclic amides > 3.5.2.6  beta-lactamase
- Antimicrobial resistance genes > Gene variants > beta-Lactamase genes > Class B [MT]
- Antimicrobial resistance: KEGG signatures [br01600.html] > Signature KOs for antimicrobial resistance

The ortholog described above: metallo-beta-lactamase class B IMP
KEGG ortholog K18782
Symbol: blaIMP
EC: 3.5.2.6

[Cross-references]
- COG: COG0491
- GO: 0008800

[References]
- Osano E et al. Molecular characterization of an enterobacterial metallo beta-lactamase found in a clinical isolate of Serratia marcescens that shows imipenem resistance. Antimicrob Agents Chemother 38:71-8 (1994) PMID:8141584
